Possible Homo sapiens genes, matched automatically to the figure's text: DKK2, LRP6, LRP5, CTNNB1
Possible Mus musculus genes, matched automatically to the figure's text: Dkk2, Lrp6, Lrp5, Ctnnb1

Caption: An overview of the mechanisms. The binding of Wnt ligand to its receptor frizzled and co‐receptors LRP5 and 6 (5/6) stabilizes cytosolic β‐catenin by suppressing axin function. The stabilized β‐catenin translocates into the nucleus to stimulate transcriptional activity by activating the transcription factors TCF1, 3, and 4 and LEF1. DKK2 is a high‐affinity ligand for LRP6 and inhibits Wnt signaling by preventing Fz‐LRP6 complex formation induced by Wnt. miR‐221‐3p from htSKP‐EVs downregulates DKK2 by binding to DDK2 3′UTR, thereby activating the Wnt signaling pathway and positively influencing the hair follicle growth cycle. htSKPs, human transformed skin‐derived precursors; htSKP‐EVs, extracellular vesicles of human transformed skin‐derived precursors; LRP, low density lipoprotein receptor‐related proteins
Paper: Extracellular vesicles of human transformed skin‐derived precursors containing miR‐221‐3p promote hair growth through DKK2‐mediated Wnt/β‐catenin signaling. Lingyun Zhao, et al. Bioeng Transl Med. 2026 May;11(3). PMC13247428, F7
Pathway figure: Mechanisms
